# SMO
Class: G protein-coupled receptor
Family: Class Frizzled GPCRs
Genes: human SMO; mouse Smo; rat Smo

Ligands:
Approved drug: glasdegib (antagonist; pIC50 8.3; human; PMID 24900436)
Approved drug: sonidegib (antagonist; pKi 8.2; human; PMID 23063522)
Approved drug: vismodegib (antagonist, selective; pKi 7.8; human; PMID 23063522)
SAG1.3 (agonist; pEC50 8.5; mouse; PMID 12391318)
purmorphamine (agonist; pEC50 6.0; human; PMID 16408088)
GSA-10 (allosteric modulator, positive; pEC50 5.9; human; PMID 23448715)
ANTA XV (antagonist; pIC50 8.1; mouse; PMID 27180012)
AZD8542 (antagonist; pIC50 8.5; human)
AZD8542 (antagonist; pIC50 8.8; mouse)
MRT-92 (antagonist; pKd 9.5; human; PMID 25636740)
SANT-1 (antagonist; pKi 7.7; mouse; PMID 12391318)
SANT-2 (antagonist; pIC50 7.5; mouse; PMID 12391318)
TAK-441 (antagonist; pIC50 8.4; mouse; PMID 22898254)
cyclopamine (antagonist; pIC50 7.0; mouse; PMID 27338657)
cyclopamine-KAAD (antagonist; pIC50 7.7; mouse; PMID 10984056)
saridegib (antagonist; pIC50 8.9; human; PMID 19522463)
taladegib (antagonist; pIC50 8.2; human; PMID 28688278)